Reaction: protoporphyrinogen IX (MNXM351) [side 1] = protoporphyrinogen IX (MNXM351) [side 2]
Mass and charge balanced. Transport between compartments.
Compounds:
- protoporphyrinogen IX (MNXM351; chebi:57307), C34H38N4O4, charge -2, SMILES C=CC1=C2CC3=C(C)C(C=C)=C(CC4=C(C)C(CCC(=O)[O-])=C(CC5=C(CCC(=O)[O-])C(C)=C(CC(=C1C)N2)N5)N4)N3

The same reaction in each source database:
- BiGG: Protoporphyrinogen IX [mitochondrion] = Protoporphyrinogen IX [cytosol]
- ModelSEED: ProtoporphyrinogenIX [inside] = ProtoporphyrinogenIX [outside]
- VMH: Protoporphyrinogen IX [cytosol] => Protoporphyrinogen IX [mitochondrion]

Names: Protoporphyrinogen IX mitochondrial transport; protoporphyrinogen IX mitochondrial transport; PPPG9tm; protoporphyrinogen IX transport; TR_met1069_c_p

Source identifiers: BiGG PPPG9tm, ModelSEED rxn09721, ModelSEED rxn32909, VMH PPPG9tm
MetaNetX MNXR103127
